Relations of Homo sapiens CRAT in PathBank, through Pathway Commons
Pathway Commons derived these pairs by rule from the database's reactions. Any PMIDs belong to those reactions, and may not test the pair.

CRAT catalyses a step that follows the step catalysed by ACAA2 [PMID 3759988, 7649996, 7775433, 7923814, 9469587, 9568246 and 12 more]; ACAT1 [PMID 676035, 3759988, 5725512, 11257506, 12526798, 17371050]; ACAT2 [PMID 7654220, 7829107, 11108725, 12526798, 15464416, 15733928]; AGPS; ALAS1 [PMID 2263504, 3759988, 11257506]; ALDH6A1 [PMID 1527093, 3759988, 6418146, 10947204, 11257506, 12526798]; BCKDHA; BCKDHB [PMID 2699399, 3759988, 9665099, 11257506]; DBT; DLD [PMID 3759988, 12372595, 16436377]; GNPAT [PMID 7654220, 7829107, 9459311, 15464416]; GPAM; HADHA; HADHB [PMID 3759988, 7649996, 7775433, 7923814, 9469587, 9568246 and 11 more]; HIBCH; HMGCL [PMID 3759988, 7829107, 8027038, 11111079, 11129331, 12526798]; HMGCS2 [PMID 3759988, 7893153, 11257506]; PPT1; SCP2 [PMID 1703300, 2351134, 3759988, 7654220, 7829107, 8656081 and 9 more].
CRAT catalyses a step that precedes the step catalysed by ACAA2 [PMID 3597357, 3759988, 4062874, 7649996, 7775433, 7923814 and 16 more]; ACAT1 [PMID 676035, 3759988, 5725512, 8584017, 11257506, 12526798 and 1 more]; ACAT2 [PMID 3759988, 7829107, 8584017, 11108725, 11257506, 12526798 and 1 more]; ALDH6A1 [PMID 1527093, 3759988, 6418146, 10947204, 11257506, 12526798]; BCKDHA [PMID 1429740, 2365818, 2914958, 3718468, 3759988, 9621512 and 2 more]; BCKDHB [PMID 1429740, 2365818, 2699399, 2914958, 3718468, 3759988 and 4 more]; DBT [PMID 1429740, 2365818, 2914958, 3718468, 3759988, 9621512 and 2 more]; DHTKD1 [PMID 12526798, 23141293]; DLD [PMID 1429740, 1542694, 2365818, 2914958, 3718468, 3759988 and 5 more]; DLST [PMID 1542694, 3759988, 11257506]; HADHA; HADHB [PMID 3597357, 3759988, 4062874, 7639525, 7649996, 7775433 and 16 more]; HMGCS2 [PMID 3759988, 7893153]; PCCA [PMID 3460076, 3759988, 8188292, 11257506]; PCCB [PMID 3460076, 3759988, 8188292, 11257506]; SCP2 [PMID 1703300, 2351134, 3759988, 7654220, 7829107, 8656081 and 9 more].